PTEN
Organism: Homo sapiens
Identifier: P60484
Protein name: Phosphatidylinositol 3,4,5-trisphosphate 3-phosphatase and dual-specificity protein phosphatase PTEN

Regulation collected from pathway and interaction resources:
GSK3B (Glycogen synthase kinase-3 beta) inhibits PTEN [ACSN, HPRD, NetworKIN, PhosphoNetworks, PhosphoPoint, PhosphoSite, REACH, RLIMS-P, SIGNOR, Sparser, iPTMnet, phosphoELM; PMID 10671551, 11274345, 12040186, 12615961, 16039586, 16371461, 16611981, 17052453, 17444818, 18455992, 19575820, 19797085, 20080742, 20537194, 12297295, 16107342, 17570479, 22902055, 23210979, 23379765, 25763354, 26339505, 30026076, 31703360]
CSNK2A1 (Casein kinase II subunit alpha) inhibits PTEN [ACSN, HINT, HPRD, HPRD-phos, KEGG, Kinexus, PhosphoNetworks, PhosphoPoint, PhosphoSite, RLIMS-P, SIGNOR, iPTMnet, phosphoELM; PMID 11035045, 11707428, 17444818, 19662498, 12297295, 25047839, 31685992, 10866658, 12077256, 15987703, 16107342, 16690621, 21840932, 22413754, 24047694, 24706748, 24766807, 25823029, 26832662, 28263967, 33760042, 18723495, 21779440]
NEDD4 (E3 ubiquitin-protein ligase NEDD4) activates (majority of sources) or inhibits PTEN [ACSN, BioGRID, HINT, SPIKE, SignaLink3, Wang; PMID 17218260, 17218261, 18562292, 19652529, 18307411, 30594392, 18498243, 19345329, 21986318, 24141722, 27295432, 29593330, 31578285, 36897111, 21071413, 23331499]
FRK (Tyrosine-protein kinase FRK) inhibits (majority of sources) or activates PTEN [ACSN, IntAct, PhosphoSite, REACH, SIGNOR, SPIKE, Sparser, dbPTM, iPTMnet; PMID 17218260, 17218261, 19597351, 19652529, 19345329, 22536248, 22730341, 23431463, 24830552, 26339505, 29100343, 32931887]
STK11 (Serine/threonine-protein kinase STK11) inhibits PTEN [HPRD, PhosphoPoint, PhosphoSite, REACH, RLIMS-P, SIGNOR, Sparser, iPTMnet, phosphoELM; PMID 15987703, 11035045, 12077256, 12297295, 16107342, 17875968, 18321849, 21779440, 23379765, 25336918, 25763354, 32532965]
AKT1 (RAC-alpha serine/threonine-protein kinase) inhibits PTEN [Adhesome, HPRD, HPRD-phos, PhosphoPoint, PhosphoSite, iPTMnet, phosphoELM; PMID 10592173, 10790335, 10866658, 12077256, 12297295, 19903340, 20596030, 20605778, 11035045, 15987703, 16107342]
PTK2 (Focal adhesion kinase 1) inhibits PTEN [Adhesome, BioGRID, Lit-BM-17, PhosphoPoint, REACH, Sparser; PMID 10400703, 10592173, 11857088, 15717329, 9616126, 23397142, 9927060, 26284192, 28848709, 28881794]
RHOA (Transforming protein RhoA) acts on PTEN [ACSN, REACH, TCRcuration; PMID 15793569, 20008297, 20351293, 21642958, 24830552, 26339505, 15764699, 15803130, 22244698, 23109003]
TP53 (Cellular tumor antigen p53) activates PTEN [ACSN, BioGRID, HPRD, KEGG, SPIKE, Wang; PMID 17409411, 17823410, 18172008, 21336307, 21483453, 21518799, 18339852, 12620407, 18431400, 16713569]
ATM (Serine-protein kinase ATM) acts on PTEN [NetworKIN, PhosphoSite, REACH, Sparser, iPTMnet; PMID 17570479, 23888040, 25701194, 24656806, 25448482, 25616216, 25982797, 30993208, 31546746]
CSNK2A2 (Casein kinase II subunit alpha') inhibits PTEN [ACSN, HINT, HPRD, HPRD-phos, PhosphoPoint, PhosphoSite, SIGNOR, iPTMnet, phosphoELM; PMID 11035045, 11707428, 17444818, 19662498, 12297295, 31685992, 12077256, 15987703, 16107342]
WWP2 (NEDD4-like E3 ubiquitin-protein ligase WWP2) inhibits PTEN [BioGRID, HINT, SIGNOR; PMID 30016585, 31592114, 33039560, 21532586, 27295432, 27852060, 28475870, 35331737, 36897111]
SRC (Proto-oncogene tyrosine-protein kinase Src) activates (majority of sources) or inhibits PTEN [HPRD, PhosphoSite, REACH, SIGNOR, Sparser, iPTMnet, phosphoELM; PMID 21532586, 22891331, 24387334, 24830552, 30827889, 31085179, 11948419, 12869565]
PLK1 (Serine/threonine-protein kinase PLK1) acts on PTEN [HINT, PhosphoSite, REACH, RLIMS-P, Sparser, iPTMnet; PMID 25047839, 27240320, 24706748, 24811168, 25252916, 27819275, 32532965]
ROCK1 (Rho-associated protein kinase 1) activates PTEN [ACSN, Adhesome, KEGG, PhosphoPoint, PhosphoSite, REACH, RLIMS-P, SIGNOR, Wang, iPTMnet, phosphoELM; PMID 15793569, 20008297, 20351293, 21642958, 22074495, 24867289, 26460959]
FGFR2 (Fibroblast growth factor receptor 2) activates PTEN [HPRD, PhosphoSite, REACH, SIGNOR, Sparser, Wang, iPTMnet, phosphoELM; PMID 22891331, 30827889, 31085179, 32000794, 32984016, 33659963]
NHERF1 (Na(+)/H(+) exchange regulatory cofactor NHE-RF1) activates PTEN [DOMINO, HINT, HPRD, IntAct, KEGG-MEDICUS, Lit-BM-17, SPIKE, Wang; PMID 16456542, 21804599, 21990315, 24012959, 23118026]
PTEN (Phosphatidylinositol 3,4,5-trisphosphate 3-phosphatase and dual-specificity protein phosphatase PTEN) activates PTEN [BioGRID, DEPOD, DIP, HINT, IntAct, Lit-BM-17, SIGNOR; PMID 14976311, 22413754, 26299948, 24766807, 26418532]
USP7 (Ubiquitin C-terminal hydrolase 7) inhibits PTEN [ACSN, DIP, HINT, IntAct, SIGNOR; PMID 18716620, 26280536, 31685992, 36897111, 24317448]
CSNK2B (Casein kinase II subunit beta) acts on PTEN [ACSN, Reactome; PMID 11035045, 11707428, 17444818, 19662498]
DLG1 (MAGUK scaffold protein DLG1) activates PTEN [BioGRID, HINT, HPRD, KEGG-MEDICUS, LMPID, MPPI; PMID 11439092, 10646847, 27240320, 15951562]
PLK3 (Serine/threonine-protein kinase PLK3) inhibits PTEN [HPRD, PhosphoSite, REACH, RLIMS-P, SIGNOR, dbPTM, iPTMnet, phosphoELM; PMID 20940307, 23210979, 24830552, 12297295]
ROCK2 (Rho-associated protein kinase 2) activates PTEN [ACSN, Wang; PMID 15793569, 20008297, 20351293, 21642958]
MAGI2 (Membrane-associated guanylate kinase, WW and PDZ domain-containing protein 2) activates PTEN [DOMINO, HPRD, KEGG-MEDICUS, Kinexus, LMPID, PDZBase, SPIKE, Wang; PMID 10760291, 11035045, 15951562]
MAST2 (Microtubule-associated serine/threonine-protein kinase 2) activates PTEN [HINT, HPRD, LMPID, PhosphoPoint, SIGNOR; PMID 15951562, 22894835, 10646847]
PRKCZ (Protein kinase C zeta type) acts on PTEN [HPRD, PhosphoSite, RLIMS-P, iPTMnet, phosphoELM; PMID 11431330, 14976311, 18321849]
CBLB (E3 ubiquitin-protein ligase CBL-B) acts on PTEN [TCRcuration; PMID 22763434, 23109003]
CDC42 (Cell division control protein 42 homolog) activates PTEN [SignaLink3; PMID 16381926, 23331499]
MAGI1 (Membrane-associated guanylate kinase, WW and PDZ domain-containing protein 1) activates PTEN [KEGG, KEGG-MEDICUS, LMPID; PMID 15629897, 15951562]
MAGI3 (Membrane-associated guanylate kinase, WW and PDZ domain-containing protein 3) activates PTEN [DOMINO, HPRD, IntAct, LMPID, Lit-BM-17, PDZBase, SPIKE, Wang; PMID 10748157, 15951562]
MAST3 (Microtubule-associated serine/threonine-protein kinase 3) activates PTEN [HPRD, LMPID, Lit-BM-17, SIGNOR, SPIKE; PMID 15951562, 17145710]
PREX2 (Phosphatidylinositol 3,4,5-trisphosphate-dependent Rac exchanger 2 protein) inhibits PTEN [SIGNOR, SPIKE; PMID 24367090, 19729658]
EGR1 (Early growth response protein 1) activates PTEN [SPIKE; PMID 12384981]
FGFR3 (Fibroblast growth factor receptor 3) acts on PTEN [HPRD, PhosphoSite, SIGNOR, iPTMnet, phosphoELM; PMID 22891331]
INPP4B (Inositol polyphosphate 4-phosphatase type II) inhibits PTEN [SIGNOR; PMID 26411369]
INSR (Insulin receptor) inhibits PTEN [PhosphoSite, SIGNOR, iPTMnet; PMID 23995781]
LCK (Tyrosine-protein kinase Lck) activates PTEN [HPRD, PhosphoNetworks, PhosphoSite, SIGNOR, iPTMnet, phosphoELM; PMID 11948419]
LIMK2 (LIM domain kinase 2) inhibits PTEN [SIGNOR; PMID 32931887]
LYN (Tyrosine-protein kinase Lyn) acts on PTEN [HPRD, PhosphoSite, iPTMnet, phosphoELM; PMID 11948419]
MAST1 (Microtubule-associated serine/threonine-protein kinase 1) inhibits PTEN [HPRD, LMPID, PhosphoPoint, SIGNOR; PMID 15951562]
MKRN1 (E3 ubiquitin-protein ligase makorin-1) inhibits PTEN [SIGNOR; PMID 26183061]
NOP53 (Ribosome biogenesis protein NOP53) activates PTEN [REACH, Wang; PMID 24830552]
PBK (Lymphokine-activated killer T-cell-originated protein kinase) inhibits PTEN [REACH, RLIMS-P, SIGNOR, Sparser, iPTMnet; PMID 24012691]
PIK3C3 (Phosphatidylinositol 3-kinase catalytic subunit type 3) activates PTEN [SIGNOR; PMID 20212113]
PINK1 (Serine/threonine-protein kinase PINK1, mitochondrial) inhibits PTEN [SIGNOR; PMID 37940999]
PPARG (Peroxisome proliferator-activated receptor gamma) inhibits PTEN [SIGNOR; PMID 23128507]
PTP4A3 (Protein tyrosine phosphatase type IVA 3) inhibits PTEN [SIGNOR; PMID 29266303]
RELA (Transcription factor p65) inhibits PTEN [SPIKE; PMID 14729949]
SHC1 (SHC-transforming protein 1) inhibits PTEN [Adhesome; PMID 10427092]
SYVN1 (E3 ubiquitin-protein ligase synoviolin) inhibits PTEN [SIGNOR; PMID 29958993]
TRIM10 (E3 ubiquitin-protein ligase TRIM10) inhibits PTEN [SIGNOR; PMID 32343488]
XIAP (E3 ubiquitin-protein ligase XIAP) inhibits (majority of sources) or activates PTEN [SIGNOR, Wang; PMID 19473982]
Signalling regulators without a cited paper, each activates PTEN: BAP1 [KEGG]; BCR, CASP3, CD79A, CD79B, IGF2, RETN, TFAP2A, TGFB1 [Wang]; HSP90AA1, PRKCA, PTPA, TNKS [Cui2007, Wang]
Signalling regulators without a cited paper, each inhibits PTEN: BMP2, FOS, JUN, PIK3CA, RSL1D1 [Wang]; CHUK [KEGG]
Signalling regulators without a cited paper, each acts on PTEN: CREBBP, KAT2B [iPTMnet]
Signalling regulators without a cited paper, each activates (majority of sources) or inhibits PTEN: TERT [Cui2007, Wang]
EGR1 (Early growth response protein 1) induces transcription of PTEN [ExTRI, GEREDB, NTNU.Curated, RegNetwork, TRED, TRRUST, DoRothEA confidence A; PMID 11781575, 12917634, 15231710, 15517593, 16138117, 16424010, 17330857, 17479230, 17516844, 18062928, 18324520, 20514024, 20862322, 20959484, 21297666]
TP53 (Cellular tumor antigen p53) activates (majority of sources) or inhibits PTEN [DoRothEA-reviews, ExTRI, KEGG, RegNetwork, TFactS, TRED, TRRUST, DoRothEA confidence A; PMID 11545734, 12839924, 12917634, 14984207, 15843377, 17344317, 18172008, 19079342, 19173293, 20554748, 21637289, 22957312]
AR (Androgen receptor) induces transcription of PTEN [ExTRI, TRRUST, DoRothEA confidence D; PMID 12063252, 12914534, 16637073, 19074551, 20729295, 21532617, 22021428, 23418309]
NFKB1 complex induces transcription of PTEN [ExTRI, TRRUST; PMID 14729949, 17334236, 19072831, 19940030, 20060890, 24113181]
NFKB1+NFKB2 complex induces transcription of PTEN [ExTRI, TRRUST; PMID 14729949, 17334236, 19072831, 19940030, 20060890, 24113181]
NFKB1+REL complex induces transcription of PTEN [ExTRI, TRRUST; PMID 14729949, 17334236, 19072831, 19940030, 20060890, 24113181]
NFKB1+RELA complex induces transcription of PTEN [ExTRI, TRRUST; PMID 14729949, 17334236, 19072831, 19940030, 20060890, 24113181]
NFKB1+RELB complex induces transcription of PTEN [ExTRI, TRRUST; PMID 14729949, 17334236, 19072831, 19940030, 20060890, 24113181]
NFKB2 complex induces transcription of PTEN [ExTRI, TRRUST; PMID 14729949, 17334236, 19072831, 19940030, 20060890, 24113181]
NFKB2+REL complex induces transcription of PTEN [ExTRI, TRRUST; PMID 14729949, 17334236, 19072831, 19940030, 20060890, 24113181]
NFKB2+RELA complex induces transcription of PTEN [ExTRI, TRRUST; PMID 14729949, 17334236, 19072831, 19940030, 20060890, 24113181]
NFKB2+RELB complex induces transcription of PTEN [ExTRI, TRRUST; PMID 14729949, 17334236, 19072831, 19940030, 20060890, 24113181]
PPARG (Peroxisome proliferator-activated receptor gamma) induces transcription of PTEN [ARACNe-GTEx, ExTRI, NTNU.Curated, TRRUST, DoRothEA confidence A; PMID 11378386, 16425225, 16775433, 18065496, 20198337, 23867870]
REL complex induces transcription of PTEN [ExTRI, TRRUST; PMID 14729949, 17334236, 19072831, 19940030, 20060890, 24113181]
RELA complex induces transcription of PTEN [ExTRI, TRRUST; PMID 14729949, 17334236, 19072831, 19940030, 20060890, 24113181]
RELA+RELB complex induces transcription of PTEN [ExTRI, TRRUST; PMID 14729949, 17334236, 19072831, 19940030, 20060890, 24113181]
RELB complex induces transcription of PTEN [ExTRI, TRRUST; PMID 14729949, 17334236, 19072831, 19940030, 20060890, 24113181]
REL+RELA complex induces transcription of PTEN [ExTRI, TRRUST; PMID 14729949, 17334236, 19072831, 19940030, 20060890, 24113181]
REL+RELB complex induces transcription of PTEN [ExTRI, TRRUST; PMID 14729949, 17334236, 19072831, 19940030, 20060890, 24113181]
SP1 (Transcription factor Sp1) induces transcription of PTEN [ExTRI, TRRUST, DoRothEA confidence D; PMID 12804776, 19114034, 22030357, 22810004, 23104175]
RELA (Transcription factor p65) activates (majority of sources) or inhibits PTEN [ExTRI, TRRUST, DoRothEA confidence D; PMID 11799112, 14729949, 17334236, 19940030]
HES1 (Transcription factor HES-1) represses transcription of PTEN [ExTRI, Pavlidis2021, TRRUST, DoRothEA confidence D; PMID 18414037, 23564767, 25344626]
MYC (Myc proto-oncogene protein) induces transcription of PTEN [DoRothEA-A, ExTRI, GEREDB, HTRI, HTRIdb, RegNetwork, TRED, DoRothEA confidence A; PMID 12695333, 19578399, 23135913]
NR2E1 (Nuclear receptor subfamily 2 group E member 1) represses transcription of PTEN [DoRothEA-A, ExTRI, PAZAR, TFe, DoRothEA confidence A; PMID 16702404, 17873065, 18391013]
RBPJ (Recombining binding protein suppressor of hairless) represses transcription of PTEN [ARACNe-GTEx, DoRothEA-A, ExTRI, HTRI, HTRIdb, TRRUST, DoRothEA confidence A; PMID 17245125, 19479935, 24113181]
SALL4 (Sal-like protein 4) represses transcription of PTEN [ExTRI, NTNU.Curated, Pavlidis2021, SIGNOR, TRRUST, DoRothEA confidence D; PMID 19440552, 22934838, 23287862]
EZH2 (Histone-lysine N-methyltransferase EZH2) induces transcription of PTEN [ExTRI, TRRUST; PMID 22956625, 24719098]
NFKB1 (Nuclear factor NF-kappa-B p105 subunit) activates (majority of sources) or inhibits PTEN [TRRUST, DoRothEA confidence D; PMID 17334236, 19940030]
STAT3 (Signal transducer and activator of transcription 3) induces transcription of PTEN [ExTRI, NTNU.Curated, TRRUST, DoRothEA confidence D; PMID 19339266, 22055460]
ATF2 (Cyclic AMP-dependent transcription factor ATF-2) induces transcription of PTEN [ExTRI, NTNU.Curated; PMID 16418168]
CTNNB1 (Catenin beta-1) represses transcription of PTEN [TFactS; PMID 16959035]
ESR2 (Estrogen receptor beta) induces transcription of PTEN [ExTRI, NTNU.Curated; PMID 22810004]
FOXP3 (Forkhead box protein P3) regulates transcription of PTEN [HTRIdb; PMID 20554955]
GATA2 (Endothelial transcription factor GATA-2) represses transcription of PTEN [ExTRI, NTNU.Curated, PAZAR, DoRothEA confidence D; PMID 22021428]
GATA4 (Transcription factor GATA-4) represses transcription of PTEN [GOA; PMID 25590961]
JUN (Transcription factor Jun) represses transcription of PTEN [ExTRI, NTNU.Curated; PMID 16676006]
KDM5A (Lysine-specific demethylase 5A) represses transcription of PTEN [SIGNOR; PMID 31374292]
KDM5C (Lysine-specific demethylase 5C) represses transcription of PTEN [SIGNOR; PMID 30921702]
MTA1 (Metastasis-associated protein MTA1) represses transcription of PTEN [ExTRI, TRRUST; PMID 22700976]
MXD1 (Max dimerization protein 1) represses transcription of PTEN [ExTRI, TRRUST, DoRothEA confidence D; PMID 17998413]
SMAD4 (SMAD family member 4) induces transcription of PTEN [ExTRI, NTNU.Curated; PMID 17638924]
SNAI1 (Zinc finger protein SNAI1) induces transcription of PTEN [ExTRI, NTNU.Curated; PMID 18172008]
SREBF1 (Sterol regulatory element-binding protein 1) induces transcription of PTEN [GEREDB, NTNU.Curated; PMID 18065496]
TCF4 (Transcription factor 4) represses transcription of PTEN [TRRUST, DoRothEA confidence D; PMID 21132538]
TET1 (Methylcytosine dioxygenase TET1) induces transcription of PTEN [SIGNOR; PMID 27121319]
TFAP2A (Transcription factor AP-2-alpha) induces transcription of PTEN [ExTRI, TRRUST, DoRothEA confidence D; PMID 18316341]
YY1 (Transcriptional repressor protein YY1) represses transcription of PTEN [ExTRI, NTNU.Curated; PMID 22700976]
hsa-miR-21 targets the mRNA of PTEN [miR2Disease, miRDeathDB, miRTarBase, miRecords, ncRDeathDB; PMID 19730150, 16762633, 17681183, 18850008, 19072831, 19253296, 19641183, 19672202, 19906824, 20048743, 20216554, 20223231, 20797623, 20813833, 20978511, 21187093, 21544242, 21820606, 22267008, 22761812, 22770403, 22879939, 22956257, 22956424, 23174819, 23226804, 23275230, 23446999, 23466500, 23548551, 23643356, 23708209, 23811941, 23981302, 24154840, 24161401, 24356956, 24468088, 24603539, 24659669, 24817011, 24912785, 25361012, 25799148, 25803229, 26284486, 26387848, 26559642, 26568302, 26741162, 26847601, 26864640, 26975392, 27350731, 27574331, 27611950, 27725205, 27811366, 28069514, 28407783, 31680766, 33881417, 34608109, 35328425, 20153722, 20447717, 20560046, 21426775, 21763111, 21940630, 22547075, 23710745, 25108037, 25543482]
hsa-miR-21* targets the mRNA of PTEN [miRDeathDB, miRTarBase, ncRDeathDB; PMID 19730150, 25963606, 31660076, 31800164, 31915154, 31934061, 31949668, 32016465, 33489896, 33598946, 16762633, 19672202, 20048743, 20153722, 20447717, 20560046, 21426775, 21763111, 21940630, 23710745, 25108037, 25543482]
hsa-miR-17-5p targets the mRNA of PTEN [miRTarBase, ncRDeathDB; PMID 20227518, 20388916, 21283765, 23391506, 23418359, 24220575, 24462867, 24912422, 31933738, 32190669, 33537818, 36707796, 20851997, 22116552, 24837367]
hsa-miR-19a targets the mRNA of PTEN [miR2Disease, miRDeathDB, miRTarBase, miRecords, ncRDeathDB; PMID 14697198, 20388916, 23603256, 23824915, 24220575, 26098000, 32355512, 33537818, 20851997, 20857258, 22116552]
hsa-miR-214 targets the mRNA of PTEN [miR2Disease, miRDeathDB, miRTarBase, miRecords, ncRDeathDB; PMID 18199536, 20548023, 21228352, 21688200, 22502680, 23834902, 25361012, 27339596, 32051833, 22929890, 25310480]
hsa-miR-19b-3p targets the mRNA of PTEN [miRTarBase, ncRDeathDB; PMID 20008935, 20190740, 23603256, 23824915, 33537818, 34956421, 36908850, 20851997, 22116552]
hsa-miR-106b targets the mRNA of PTEN [miRTarBase, ncRDeathDB; PMID 21283765, 24842611, 25041637, 26238857, 27270534, 31913710, 38192998, 24837367]
hsa-miR-221 targets the mRNA of PTEN [miRDeathDB, miRTarBase, miRecords, ncRDeathDB; PMID 19962668, 20618998, 23372675, 26501139, 27644883, 34107168, 21481725, 24286315]
hsa-miR-222-3p targets the mRNA of PTEN [miRDeathDB, miRTarBase, miRecords, ncRDeathDB; PMID 19962668, 20618998, 23028614, 23974492, 23994196, 27644883, 21481725]
hsa-miR-23a-3p targets the mRNA of PTEN [miRTarBase; PMID 23019365, 24101522, 24317043, 32232005, 32939233, 34026068, 37904170]
hsa-miR-26a-5p targets the mRNA of PTEN [miR2Disease, miRTarBase, ncRDeathDB; PMID 19487573, 20080666, 20216554, 22885155, 24140063, 25361012, 28242043]
hsa-miR-29a-3p targets the mRNA of PTEN [miRTarBase, miRecords; PMID 21573166, 23426367, 23994196, 26199111, 27523474, 32383156, 34090456]
hsa-miR-20;hsa-miR-20a targets the mRNA of PTEN [miRTarBase, ncRDeathDB; PMID 21283765, 31490024, 33537818, 20851997, 22116552, 24837367]
hsa-miR-92a-3p targets the mRNA of PTEN [miRTarBase, ncRDeathDB; PMID 24026406, 26432332, 27366095, 33537818, 20851997, 22116552]
hsa-miR-93 targets the mRNA of PTEN [miRTarBase, ncRDeathDB; PMID 22465665, 25823655, 26087719, 27119510, 34162560, 24837367]
hsa-miR-106a targets the mRNA of PTEN [miRTarBase, ncRDeathDB; PMID 24108762, 26097565, 26306906, 21763111, 24837367]
hsa-miR-130b-3p targets the mRNA of PTEN [miRTarBase; PMID 0, 24220575, 25637514, 26837847, 35371347]
hsa-miR-205-5p targets the mRNA of PTEN [miRTarBase, ncRDeathDB; PMID 23856247, 24084898, 25973003, 27974696, 32913516]
hsa-miR-20a-3p targets the mRNA of PTEN [miRTarBase, ncRDeathDB; PMID 26318586, 33125088, 20851997, 22116552, 24837367]
hsa-miR-214* targets the mRNA of PTEN [miRDeathDB, ncRDeathDB; PMID 18199536, 21228352, 22929890, 25310480, 25361012]
hsa-miR-22-3p targets the mRNA of PTEN [miRTarBase, miRecords, ncRDeathDB; PMID 20388916, 26544868, 33168819, 0, 20170724]
hsa-miR-221* targets the mRNA of PTEN [miRDeathDB, ncRDeathDB; PMID 19962668, 20618998, 21481725, 23372675, 24286315]
hsa-miR-152-3p targets the mRNA of PTEN [miRTarBase, ncRDeathDB; PMID 27508033, 32620711, 33653358, 25714700]
hsa-miR-181a-5p targets the mRNA of PTEN [miRTarBase; PMID 26323677, 28322462, 28388883, 36463188]
hsa-miR-18a-5p targets the mRNA of PTEN [miRTarBase, ncRDeathDB; PMID 23511639, 27291152, 20851997, 22116552]
hsa-miR-19a-5p targets the mRNA of PTEN [miRDeathDB, ncRDeathDB; PMID 14697198, 20851997, 20857258, 22116552]
hsa-miR-200c targets the mRNA of PTEN [miRTarBase, ncRDeathDB; PMID 28008308, 28029649, 37667322, 24682933]
hsa-miR-20b-5p targets the mRNA of PTEN [miRTarBase, ncRDeathDB; PMID 23945289, 25364498, 32380791, 24837367]
hsa-miR-29b targets the mRNA of PTEN [miRTarBase, ncRDeathDB; PMID 21359530, 23179556, 26063204, 35260041]
hsa-miR-494-3p targets the mRNA of PTEN [miRTarBase, ncRDeathDB; PMID 20006626, 22544933, 25662849, 32724440]
hsa-miR-10b-5p targets the mRNA of PTEN [miRTarBase; PMID 23384558, 24100613, 27113763]
hsa-miR-17-3p;hsa-miR-17* targets the mRNA of PTEN [ncRDeathDB; PMID 20851997, 22116552, 24837367]
hsa-miR-216a-5p targets the mRNA of PTEN [miRTarBase; PMID 20216554, 23471579, 33415108]
hsa-miR-222-5p targets the mRNA of PTEN [miRDeathDB, ncRDeathDB; PMID 19962668, 20618998, 21481725]
hsa-miR-26b-5p targets the mRNA of PTEN [miRTarBase; PMID 24140453, 24161401, 38434721]
hsa-miR-301;hsa-miR-301a targets the mRNA of PTEN [miRTarBase; PMID 26837847, 27230112, 32606927]
hsa-miR-32-5p targets the mRNA of PTEN [miRTarBase; PMID 23524257, 23617834, 28319142]
hsa-miR-425-5p targets the mRNA of PTEN [miRTarBase; PMID 24571667, 31638259, 32838785]
hsa-miR-486 targets the mRNA of PTEN [miRTarBase; PMID 25515961, 27650731, 32094299]
hsa-miR-519a-3p targets the mRNA of PTEN [miRTarBase; PMID 22262409, 24752803, 26708293]
hsa-miR-92b-3p targets the mRNA of PTEN [miRTarBase; PMID 24099768, 28337377, 32627866]
hsa-miR-106a-3p targets the mRNA of PTEN [ncRDeathDB; PMID 21763111, 24837367]
hsa-miR-10a-5p targets the mRNA of PTEN [miRTarBase; PMID 24100613, 26317552]
hsa-miR-128a targets the mRNA of PTEN [miRTarBase, ncRDeathDB; PMID 24132591, 25246803]
hsa-miR-1297 targets the mRNA of PTEN [miRTarBase; PMID 33911465, 34055067]
hsa-miR-140-3p targets the mRNA of PTEN [miRTarBase; PMID 32253621, 35083214]
hsa-miR-141-3p targets the mRNA of PTEN [miRTarBase, ncRDeathDB; PMID 20053927, 32319536]
hsa-miR-142-5p targets the mRNA of PTEN [miRTarBase; PMID 27796281, 34693046]
hsa-miR-144-3p targets the mRNA of PTEN [miRTarBase; PMID 23125220, 33116843]
hsa-miR-181b-5p targets the mRNA of PTEN [miRTarBase; PMID 25148875, 32244169]
hsa-miR-18a* targets the mRNA of PTEN [ncRDeathDB; PMID 20851997, 22116552]
hsa-miR-193;hsa-miR-193a targets the mRNA of PTEN [miRTarBase; PMID 26753960, 33664995]
hsa-miR-19b-1-5p targets the mRNA of PTEN [ncRDeathDB; PMID 20851997, 22116552]
hsa-miR-20b* targets the mRNA of PTEN [miRTarBase, ncRDeathDB; PMID 32013265, 24837367]
hsa-miR-212-3p targets the mRNA of PTEN [ncRDeathDB; PMID 22547075, 23585551]
hsa-miR-25-3p targets the mRNA of PTEN [miRTarBase; PMID 20388916, 32319540]
hsa-miR-26a-1* targets the mRNA of PTEN [miRTarBase, ncRDeathDB; PMID 34232796, 25361012]
hsa-miR-519d-3p targets the mRNA of PTEN [miRTarBase, ncRDeathDB; PMID 22262409, 32422900]
hsa-miR-718 targets the mRNA of PTEN [miRTarBase; PMID 25104021, 25107449]
hsa-miR-92a-1-5p targets the mRNA of PTEN [ncRDeathDB; PMID 20851997, 22116552]
hsa-miR-103a-3p targets the mRNA of PTEN [miRTarBase; PMID 24828205]
hsa-miR-105-3p targets the mRNA of PTEN [miRTarBase; PMID 33936365]
hsa-miR-106b-3p targets the mRNA of PTEN [ncRDeathDB; PMID 24837367]
hsa-miR-1269b targets the mRNA of PTEN [miRTarBase; PMID 32021259]
hsa-miR-1285 targets the mRNA of PTEN [ncRDeathDB; PMID 25246803]
hsa-miR-130a targets the mRNA of PTEN [miRTarBase; PMID 27040383]
hsa-miR-132 targets the mRNA of PTEN [ncRDeathDB; PMID 23585551]
hsa-miR-132* targets the mRNA of PTEN [ncRDeathDB; PMID 23585551]
hsa-miR-141-5p targets the mRNA of PTEN [ncRDeathDB; PMID 20053927]
hsa-miR-146a-3p targets the mRNA of PTEN [miRTarBase; PMID 31915154]
hsa-miR-148a targets the mRNA of PTEN [miRTarBase; PMID 35024240]
hsa-miR-152-5p targets the mRNA of PTEN [ncRDeathDB; PMID 25714700]
hsa-miR-153-3p targets the mRNA of PTEN [miRTarBase; PMID 23060044]
hsa-miR-155* targets the mRNA of PTEN [miRTarBase; PMID 23684381]
hsa-miR-182-5p targets the mRNA of PTEN [miRTarBase; PMID 24867318]
hsa-miR-183 targets the mRNA of PTEN [miRTarBase; PMID 34113130]
hsa-miR-190a-3p targets the mRNA of PTEN [miRTarBase; PMID 32099409]
hsa-miR-200a-3p targets the mRNA of PTEN [miRTarBase; PMID 24413994]
hsa-miR-200c-5p targets the mRNA of PTEN [ncRDeathDB; PMID 24682933]
hsa-miR-205-3p targets the mRNA of PTEN [ncRDeathDB; PMID 23856247]
hsa-miR-211 targets the mRNA of PTEN [ncRDeathDB; PMID 22547075]
hsa-miR-212-5p targets the mRNA of PTEN [ncRDeathDB; PMID 23585551]
hsa-miR-22-5p targets the mRNA of PTEN [ncRDeathDB; PMID 20170724]
hsa-miR-223-3p targets the mRNA of PTEN [miRTarBase; PMID 34165162]
hsa-miR-23a* targets the mRNA of PTEN [miRTarBase; PMID 32306379]
hsa-miR-23b-3p targets the mRNA of PTEN [miRTarBase; PMID 23189187]
hsa-miR-26b* targets the mRNA of PTEN [miRTarBase; PMID 33634678]
hsa-miR-27a targets the mRNA of PTEN [miRTarBase; PMID 31915154]
hsa-miR-2909 targets the mRNA of PTEN [miRTarBase; PMID 33264610]
hsa-miR-29a-5p targets the mRNA of PTEN [miRTarBase; PMID 27548517]
hsa-miR-29b-1-5p targets the mRNA of PTEN [ncRDeathDB; PMID 21359530]
hsa-miR-29b-2* targets the mRNA of PTEN [ncRDeathDB; PMID 21359530]
hsa-miR-29c targets the mRNA of PTEN [miRTarBase; PMID 23143395]
hsa-miR-29c-5p targets the mRNA of PTEN [miRTarBase; PMID 32581152]
hsa-miR-301b targets the mRNA of PTEN [miRTarBase; PMID 26837847]
hsa-miR-363-3p targets the mRNA of PTEN [miRTarBase; PMID 32380791]
hsa-miR-3691-5p targets the mRNA of PTEN [miRTarBase; PMID 31417285]
hsa-miR-377-3p targets the mRNA of PTEN [miRTarBase; PMID 25998046]
hsa-miR-382-5p targets the mRNA of PTEN [miRTarBase; PMID 24914051]
hsa-miR-429 targets the mRNA of PTEN [miRTarBase; PMID 24866238]
hsa-miR-4461 targets the mRNA of PTEN [miRTarBase; PMID 33767986]
hsa-miR-4465 targets the mRNA of PTEN [miRTarBase; PMID 33653966]
hsa-miR-492 targets the mRNA of PTEN [miRTarBase; PMID 25253996]
hsa-miR-500;hsa-miR-500*;hsa-miR-500a* targets the mRNA of PTEN [miRTarBase; PMID 32194673]
hsa-miR-519c targets the mRNA of PTEN [miRTarBase; PMID 22262409]
hsa-miR-519d-5p targets the mRNA of PTEN [ncRDeathDB; PMID 22262409]
hsa-miR-543 targets the mRNA of PTEN [miRTarBase; PMID 31762813]
hsa-miR-548ba targets the mRNA of PTEN [miRTarBase; PMID 32042028]
hsa-miR-616 targets the mRNA of PTEN [miRTarBase; PMID 33653966]
hsa-miR-620 targets the mRNA of PTEN [miRTarBase; PMID 32583575]
hsa-miR-885-5p targets the mRNA of PTEN [miRTarBase; PMID 34901392]
hsa-miR-9 targets the mRNA of PTEN [miRTarBase; PMID 32547090]
hsa-miR-93-3p targets the mRNA of PTEN [ncRDeathDB; PMID 24837367]
hsa-miR-96 targets the mRNA of PTEN [miRTarBase; PMID 35241735]
Small molecules without a cited paper, each acts on PTEN: 10184653, 10288191, 104741, 11167602, 11625818, 11707110, 123631, 132971, 135410875, 135565082, 148124, 15951529, 16222096, 176870, 208908, 216239, 23725625, 24958200, 25145656, 25227436, 3081361, 3385, 36314, 3902, 42611257, 44462760, 44631912, 49846579, 50922675, 5284616, 5291, 5311, 53235510, 5329102, 5330286, 5394, 56649450, 60700, 60750, 60953, 6442177, 67462786, 6918289, 71496458, 9915743, 9931954 [CancerDrugsDB]
HOTAIR acts on PTEN [ncRDeathDB; PMID 23141928]
Phosphorylation at Tyr27 by INSR [PhosphoSite, SIGNOR; PMID 23995781]
Phosphorylation at Tyr46 by SRC [PhosphoSite]
Phosphorylation at Tyr68 by SRC [PhosphoSite]
Phosphorylation at Ser113 by ATM [PhosphoSite, REACH, Sparser; PMID 25701194, 25982797, 31546746]
Phosphorylation at Tyr155 by SRC [PhosphoSite]
Phosphorylation at Tyr174 by INSR [PhosphoSite, SIGNOR; PMID 23995781]; SRC [PhosphoSite]
Phosphorylation at Ser179 by PINK1 [SIGNOR; PMID 37940999]
Phosphorylation at Ser229 by ROCK1 [KEA, PhosphoSite, RLIMS-P, SIGNOR, phosphoELM; PMID 15793569, 26460959]
Phosphorylation at Thr232 by ROCK1 [KEA, PhosphoSite, SIGNOR, phosphoELM; PMID 15793569]
Phosphorylation at Tyr240 by FGFR2 [HPRD, PhosphoSite, REACH, SIGNOR, Sparser, phosphoELM; PMID 22891331, 30827889, 31085179, 32000794, 32984016, 33659963]; SRC [HPRD, PhosphoSite, REACH, SIGNOR, Sparser, phosphoELM; PMID 24387334, 24830552, 30827889, 31085179, 11948419]; LCK [HPRD, KEA, PhosphoSite, SIGNOR, phosphoELM; PMID 11948419]; FGFR3 [HPRD, PhosphoSite, SIGNOR, phosphoELM; PMID 22891331]; LYN [HPRD, PhosphoSite, phosphoELM]
Phosphorylation at Tyr315 by SRC [HPRD, PhosphoSite, REACH, SIGNOR, phosphoELM; PMID 24830552, 11948419]; LCK [HPRD, KEA, PhosphoNetworks, PhosphoSite, SIGNOR, phosphoELM; PMID 11948419]
Phosphorylation at Tyr336 by FRK [PhosphoSite, REACH, SIGNOR, Sparser, dbPTM; PMID 19345329, 19652529, 22536248, 22730341, 23431463, 24830552, 26339505, 29100343, 32931887]
Phosphorylation at Ser362 by GSK3B [KEA, PhosphoSite, REACH, RLIMS-P, Sparser, phosphoELM; PMID 16107342, 23210979, 23379765, 25763354]
Phosphorylation at Thr366 by GSK3B [HPRD, KEA, PhosphoNetworks, PhosphoSite, REACH, RLIMS-P, SIGNOR, Sparser, phosphoELM; PMID 12297295, 16107342, 17570479, 22902055, 23210979, 23379765, 25763354, 26339505, 30026076, 31703360]; CSNK2A1 [HPRD, KEA, PhosphoSite, SIGNOR, phosphoELM; PMID 12297295, 16107342]; PLK3 [HPRD, PhosphoSite, REACH, SIGNOR, phosphoELM; PMID 20940307, 24830552]; CSNK2A2 [HPRD, KEA, PhosphoSite, SIGNOR, phosphoELM; PMID 12297295, 16107342]
Phosphorylation at Ser370 by CSNK2A1 [HPRD, KEA, PhosphoNetworks, PhosphoSite, SIGNOR, phosphoELM; PMID 12297295, 11035045, 16107342, 21779440]; PLK3 [HPRD, PhosphoSite, REACH, RLIMS-P, SIGNOR, dbPTM, phosphoELM; PMID 20940307, 23210979, 24830552, 12297295]; CSNK2A2 [HPRD, KEA, PhosphoSite, SIGNOR, phosphoELM; PMID 12297295, 11035045, 16107342]
Phosphorylation at Tyr377 by SRC [PhosphoSite]
Dephosphorylation at Ser380 by PTEN [DEPOD, SIGNOR; PMID 22413754]
Phosphorylation at Ser380 by STK11 [HPRD, PhosphoSite, REACH, RLIMS-P, SIGNOR, Sparser, phosphoELM; PMID 17875968, 21779440, 23379765, 25336918, 32532965]; CSNK2A1 [HPRD, KEA, PhosphoNetworks, PhosphoSite, SIGNOR, phosphoELM; PMID 10866658, 11035045, 12077256, 21779440]; AKT1 [HPRD, KEA, PhosphoSite, phosphoELM; PMID 10866658, 12077256, 11035045]; PLK1 [PhosphoSite, REACH, RLIMS-P, Sparser; PMID 24811168, 27819275, 32532965]; PBK [REACH, RLIMS-P, SIGNOR, Sparser; PMID 24012691]; PTEN [SIGNOR; PMID 22413754]; PRKCZ [HPRD, PhosphoSite, RLIMS-P, phosphoELM; PMID 18321849]
Dephosphorylation at Thr382 by PTEN [DEPOD, SIGNOR; PMID 22413754]
Phosphorylation at Thr382 by STK11 [HPRD, PhosphoSite, REACH, SIGNOR, Sparser, phosphoELM; PMID 21779440, 23379765, 25336918, 32532965, 18321849]; CSNK2A1 [HPRD, KEA, PhosphoSite, SIGNOR, phosphoELM; PMID 10866658, 11035045, 21779440]; PLK1 [PhosphoSite, REACH, RLIMS-P; PMID 24706748, 32532965]; PTEN [SIGNOR; PMID 22413754]; MAGI2 [KEA; PMID 11035045]; PRKCZ [HPRD, PhosphoSite, phosphoELM]
Dephosphorylation at Thr383 by PTEN [DEPOD, SIGNOR; PMID 22413754]
Phosphorylation at Thr383 by STK11 [HPRD, PhosphoSite, REACH, SIGNOR, Sparser, phosphoELM; PMID 18321849, 23379765, 25336918, 32532965]; CSNK2A1 [HPRD, PhosphoNetworks, PhosphoSite, RLIMS-P, SIGNOR, phosphoELM; PMID 18723495, 21779440]; PTEN [SIGNOR; PMID 22413754]; PLK1 [PhosphoSite, REACH; PMID 32532965]; MAGI2 [KEA; PMID 11035045]; PRKCZ [HPRD, PhosphoSite, phosphoELM]
Phosphorylation at Ser385 by STK11 [HPRD, KEA, PhosphoSite, REACH, SIGNOR, Sparser, phosphoELM; PMID 11035045, 12077256, 12297295, 15987703, 16107342, 25336918, 25763354, 32532965]; CSNK2A1 [HPRD, KEA, PhosphoNetworks, PhosphoSite, SIGNOR, phosphoELM; PMID 11035045, 12077256, 12297295, 15987703, 16107342, 21779440]; CSNK2A2 [HPRD, KEA, PhosphoSite, SIGNOR, phosphoELM; PMID 11035045, 12077256, 12297295, 15987703, 16107342]; AKT1 [HPRD, KEA, PhosphoSite, phosphoELM; PMID 12077256, 12297295, 11035045, 15987703, 16107342]
Phosphorylation at Thr398 by ATM [PhosphoSite, REACH, Sparser; PMID 24656806, 25448482, 25616216, 30993208]
Binding partners, no direction known: ANG [HPRD, SPIKE; PMID 16169070]; CAV1 [Adhesome, HPRD, SPIKE, Wang; PMID 12176037]; CHGB [HPRD, SPIKE; PMID 16169070]; COPS6 [HPRD, SPIKE; PMID 16169070]; DBN1 [HINT, Lit-BM-17; PMID 23940795, 26561776]; HBA1 [HPRD, SPIKE; PMID 16169070]; MEX3C [BioGRID, HINT; PMID 30741721, 30631154]; MVP [HPRD, Lit-BM-17; PMID 12177006]; NHERF2 [DOMINO, HPRD, IntAct, SPIKE, Wang; PMID 16456542]; PPP1CA [HPRD, InnateDB, Lit-BM-17, SPIKE; PMID 17274640, 17145710]; PRDX1 [HINT, IntAct; PMID 19369943, 26561776]; PXN [Adhesome, HPRD, Lit-BM-17; PMID 11857088, 23397142]; SPOP [BioGRID, HINT, IntAct, Lit-BM-17; PMID 32297747, 24656772, 27622336]; UBA52 [DIP, HINT; PMID 18716620, 26280536]; UBC [DIP, HINT, Lit-BM-17; PMID 18716620, 26280536, 18498243, 24798731]; UBE2I [BioGRID, HPRD; PMID 12620973, 22713753]; USP13 [BioGRID, HINT; PMID 31200745, 24270891, 26280536, 33378983]; UTP14A [HPRD, SPIKE; PMID 16169070]

Intercellular roles and location: extracellular, intracellular, receptor, secreted
SIGNOR pathways: Acute Myeloid Leukemia; Colorectal Carcinoma; GPCR_CRC; Glioblastoma Multiforme; Insulin Signaling; Luminal Breast Cancer; Malignant Melanoma; Prostate Cancer; Thyroid cancer
NetPath pathways: Androgen receptor (AR); B cell receptor (BCR); Epidermal growth factor receptor (EGFR); Leptin
SignaLink pathways: Receptor tyrosine kinase; T-cell receptor